Enzyme: MAPKAPK5
Species: Mus musculus
Database: iPTMnet
Note: the organism is that of the substrates

Substrates (phosphorylation sites) (3):
- Hspb1 (heat shock protein family B (small) member 1): S86 (UniProt); PMID 1332886
- Rheb (Ras homolog enriched in brain): S130 (UniProt); PMID 21336308
- Trp53 (transformation related protein 53): S37 (UniProt); PMID 17254968
